Reaction: S-adenosyl-L-homocysteine (MNXM1102167) + a fatty acid methyl ester (MNXM11547) = S-adenosyl-L-methionine (MNXM1363767) + Fatty acid (MNXM739622)
Not balanced or not checked.
Compounds:
- S-adenosyl-L-homocysteine (MNXM1102167; chebi:57856), C14H20N6O5S, charge 0, SMILES NC1=NC=NC2=C1N=CN2[C@@H]1O[C@H](CSCC[C@H]([NH3+])C(=O)[O-])[C@@H](O)[C@H]1O
- a fatty acid methyl ester (MNXM11547; chebi:4986), C2H3O2*, charge 0, SMILES [*]C(=O)OC
- S-adenosyl-L-methionine (MNXM1363767; chebi:59789), C15H23N6O5S, charge 1, SMILES C[S+](CC[C@H]([NH3+])C(=O)[O-])C[C@H]1O[C@@H](N2C=NC3=C2N=CN=C3N)[C@H](O)[C@@H]1O
- Fatty acid (MNXM739622; seedM:cpd19000), CHO2*, charge 0, SMILES [*]C(=O)O[H]

The same reaction in each source database:
- ModelSEED: S-Adenosyl-L-methionine + Fatty acid = S-Adenosyl-homocysteine + Fatty acid methyl ester

Names: S-Adenosyl-L-methionine:fatty-acid O-methyltransferase

Source identifiers: ModelSEED rxn39291
MetaNetX MNXR182872
